# wax-ester synthase / diacylglycerol O-acyltransferase
KEGG ortholog K15406
Symbol: WSD1
EC: 2.3.1.75, 2.3.1.20

[Reactions catalysed]
Acyl-CoA + Long-chain alcohol <=> CoA + Long-chain alcohol wax ester (R01999)
Long-chain acyl-CoA <=> Wax ester (R09474)
Long-chain acyl-CoA + Long-chain alcohol <=> CoA + Wax ester (R13459)

[Pathways]
Cutin, suberine and wax biosynthesis (map00073)
Biosynthesis of secondary metabolites (map01110)

[Functional classification]
Enzymes > 2. Transferases > 2.3  Acyltransferases > 2.3.1  Transferring groups other than aminoacyl groups > 2.3.1.20  diacylglycerol O-acyltransferase
Enzymes > 2. Transferases > 2.3  Acyltransferases > 2.3.1  Transferring groups other than aminoacyl groups > 2.3.1.75  long-chain-alcohol O-fatty-acyltransferase

[Genes in model organisms]
Arabidopsis thaliana (thale cress): AT1G72110, AT2G38995, AT3G49190, AT3G49200, AT3G49210, AT5G12420, AT5G16350, AT5G22490, WSD1, AT5G53380, FOP1

[References]
Li F et al. Identification of the wax ester synthase/acyl-coenzyme A: diacylglycerol acyltransferase WSD1 required for stem wax ester biosynthesis in Arabidopsis. Plant Physiol 148:97-107 (2008)
King A et al. Cuticular wax biosynthesis in petunia petals: cloning and characterization of an  alcohol-acyltransferase that synthesizes wax-esters. Planta 226:381-94 (2007)
